EGFR pathway (Biocarta) shown as an interacting network for samples with maximal (top) or minimal (bottom) PAL in colorectal cancer (left) vs normal colon (right)
PMC7966997

Text mining of the figure suggests these Homo sapiens genes: EGFR, EGF, GRB2, SOST, PIK3CA, HRAS, PRKCA, PRKCB, STAT3, MAP2K4
